ATM1 Fe-S transport
Organism: Saccharomyces cerevisiae S288C
Type: Gene Ontology causal activity model

Activities:
1. activity of ATM1 [mutant phenotype: PMID 31040179]
   is causally upstream of or within step 2 (iron-sulfur cluster transmembrane transport) [mutant phenotype: PMID 31040179]
2. iron-sulfur cluster transmembrane transport
   occurs in: mitochondrion [PMID 31040179]

Gene products: ATM1